Pathway figure: Comparing and Contrasting the Roles of AMPK and SIRT1 in Metabolic Tissues
Paper: Comparing and Contrasting the Roles of AMPK and SIRT1 in Metabolic Tissues. Marcella Fulco, et al. Cell Cycle. ;7(23):3669-3679. PMC2607479, Figure 1

Caption: Both SIRT1 and AMPK are activated by CR, starvation, exercise, and RSV. SRT1720 is a small molecule that specifically activates SIRT1, while AMPK is specifically activated by metformin and thiazolidinediones (TZDs). SIRT1 activation increases mitochondrial biogenesis and fatty acid oxidation through deacetylation and activation of PGC1-α. It is still not known yet whether PGC1-α induced expression of GLUT4 also requires SIRT1. Activated SIRT1 also blocks myogenesis, via MyoD and PCAF deacetylation.AMPK activation increases fatty acid oxidation acutely by direct phosphorylation of the enzymes ACC and MCAD, and chronically by phosphorylation and activation of PGC1-α, that is also required for AMPK mediated increase in mitochondrial biogenesis. AMPK controls glucose uptake by increased translocation of GLUT4 to the membrane and by increasing GLUT4 expression through PGC1-α activation. AMPK may also activate PGC1-α indirectly through SIRT1 activation via increase of Nampt expression, as described in the pathway that blocks myogenesis. AMPK activation induces also glycolysis.
